Reaction: D-Glyceraldehyde 3-phosphate + Sedoheptulose 7-phosphate <-> D-Ribose 5-phosphate + D-Xylulose 5-phosphate (SABIO-RK)

Homo sapiens: transketolase (EC 2.2.1.1), TKT (P29401). Source: Purification and characterization of, and preparation of an antibody to, transketolase from human red blood cells (PMID 3089282).
  - D-Xylulose 5-phosphate + D-Ribose 5-phosphate => Sedoheptulose 7-phosphate + D-Glyceraldehyde 3-phosphate; tissue erythrocyte; cofactor Thiamine diphosphate; pH 7.9, 37 °C; Km(D-Ribose 5-phosphate) 0.0004 M, concentration(D-Ribose 5-phosphate) 0.002 M, Km(D-Xylulose 5-phosphate) 0.00015 M, concentration(D-Xylulose 5-phosphate) 0.001 M, Vmax 7 mol s^-1 mol^-1
Homo sapiens: transketolase (EC 2.2.1.1), TKT (P29401). Source: The isolation and preliminary characterization of apotransketolase from human erythrocytes (PMID 7115375).
  - D-Xylulose 5-phosphate + D-Ribose 5-phosphate => D-Glyceraldehyde 3-phosphate + Sedoheptulose 7-phosphate; tissue erythrocyte; cofactor Thiamine diphosphate; rate law Michaelis-Menten; pH 6.8, 37 °C; concentration(D-Xylulose 5-phosphate) 0.0009 M, concentration(D-Ribose 5-phosphate) 0.0013 M, concentration(Thiamine diphosphate) 0 to 0.0005 M, Km(Thiamine diphosphate) 4e-07 M
  - D-Ribose 5-phosphate + D-Xylulose 5-phosphate => D-Glyceraldehyde 3-phosphate + Sedoheptulose 7-phosphate; tissue erythrocyte; cofactor Thiamine diphosphate; rate law Michaelis-Menten; pH 6.8, 37 °C; concentration(Thiamine diphosphate) 0.0005 M, concentration(D-Xylulose 5-phosphate) 0.0009 M, Km(D-Ribose 5-phosphate) 0.0003 M, concentration(D-Ribose 5-phosphate) 0 to 0.0013 M
  - D-Ribose 5-phosphate + D-Xylulose 5-phosphate => D-Glyceraldehyde 3-phosphate + Sedoheptulose 7-phosphate; tissue erythrocyte; cofactor Thiamine diphosphate; rate law Michaelis-Menten; pH 6.8, 37 °C; concentration(D-Xylulose 5-phosphate) 0 to 0.0009 M, Km(D-Xylulose 5-phosphate) 0.00018 M, concentration(Thiamine diphosphate) 0.0005 M, concentration(D-Ribose 5-phosphate) 0.0013 M
Rhodobacter sphaeroides: transketolase (EC 2.2.1.1).
  - D-Xylulose 5-phosphate + D-Ribose 5-phosphate => Sedoheptulose 7-phosphate + D-Glyceraldehyde 3-phosphate; recombinant; pH 6.7, 25 °C; concentration(Thiamine diphosphate) 0 to 0.001 M, Kd(Thiamine diphosphate) 2.28e-06 ± 2.2e-07 M, concentration(D-Xylulose 5-phosphate) 1.7e-06 to 0.00044 M, Km(D-Ribose 5-phosphate) 0.000356 ± 1.7e-05 M, Km(D-Xylulose 5-phosphate) 5.6e-06 ± 1.2e-06 M, concentration(D-Ribose 5-phosphate) 3e-05 to 0.02 M, Km(Thiamine diphosphate) 1.06e-06 ± 5e-08 M, rate const. 0.0029 ± 0.0008 s^-1
  - D-Ribose 5-phosphate + D-Xylulose 5-phosphate => D-Glyceraldehyde 3-phosphate + Sedoheptulose 7-phosphate; recombinant; pH 7.8, 25 °C; Km(Thiamine diphosphate) 1.77e-06 ± 1.3e-07 M, concentration(D-Xylulose 5-phosphate) 1.7e-06 to 0.00044 M, Kd(Thiamine diphosphate) 3.41e-06 ± 2.1e-07 M, concentration(D-Ribose 5-phosphate) 3e-05 to 0.02 M, concentration(Thiamine diphosphate) 0 to 0.001 M, Km(D-Ribose 5-phosphate) 0.000949 ± 5.5e-05 M, Km(D-Xylulose 5-phosphate) 1.14e-05 ± 1.6e-06 M, Vmax 0.0006167 katal g^-1, rate const. 0.016 ± 0.0025 s^-1
  - D-Xylulose 5-phosphate + D-Ribose 5-phosphate => Sedoheptulose 7-phosphate + D-Glyceraldehyde 3-phosphate; recombinant; pH 8.5, 25 °C; Km(D-Xylulose 5-phosphate) 3.36e-05 ± 5.8e-06 M, Km(D-Ribose 5-phosphate) 0.002316 ± 0.000256 M, concentration(D-Ribose 5-phosphate) 3e-05 to 0.02 M, rate const. 0.0015 ± 0.0001 s^-1, concentration(D-Xylulose 5-phosphate) 1.7e-06 to 0.00044 M, concentration(Thiamine diphosphate) 0 to 0.001 M, Kd(Thiamine diphosphate) 3.78e-05 ± 3.9e-06 M, Km(Thiamine diphosphate) 8.59e-05 ± 1.02e-05 M
Saccharomyces cerevisiae: transketolase (EC 2.2.1.1).
  - D-Ribose 5-phosphate + D-Xylulose 5-phosphate => Sedoheptulose 7-phosphate + D-Glyceraldehyde 3-phosphate; recombinant; pH 7.6, 25 °C; Km(D-Xylulose 5-phosphate) 7.3e-05 ± 7e-06 M, Km(Thiamine diphosphate) 6e-07 ± 1e-07 M, concentration(D-Ribose 5-phosphate) 0 to 0.0036 M, Km(D-Ribose 5-phosphate) 0.000146 ± 2e-05 M, concentration(D-Xylulose 5-phosphate) 0 to 0.004 M, concentration(unknown compound) 5e-09 to 7e-09 M, concentration(Thiamine diphosphate) 0 to 0.0001 M
  - D-Xylulose 5-phosphate + D-Ribose 5-phosphate => D-Glyceraldehyde 3-phosphate + Sedoheptulose 7-phosphate; recombinant; pH 7.6, 25 °C; kcat 46.3 s^-1, concentration(Thiamine diphosphate) 5e-08 to 0.0001 M, Km(D-Xylulose 5-phosphate) 7e-05 ± 1e-05 M, Km(Thiamine diphosphate) 6e-07 ± 1e-07 M, Km(D-Ribose 5-phosphate) 0.000146 ± 2.1e-05 M
Saccharomyces cerevisiae: transketolase (EC 2.2.1.1), TKL1 (P23254). Source: Examination of the thiamin diphosphate binding site in yeast transketolase by site-directed mutagenesis (PMID 9119035).
  - D-Ribose 5-phosphate + D-Xylulose 5-phosphate => D-Glyceraldehyde 3-phosphate + Sedoheptulose 7-phosphate; cofactor Thiamine diphosphate; recombinant; pH 7.6, 25 °C; Km(D-Ribose 5-phosphate) 0.000146 ± 2.1e-05 M, concentration(Thiamine diphosphate) 0.0001 M, Km(D-Xylulose 5-phosphate) 7.3e-05 ± 7e-06 M, concentration(D-Ribose 5-phosphate) 1.46e-05 to 0.00146 M, concentration(D-Xylulose 5-phosphate) 7.3e-06 to 0.00073 M
  - D-Xylulose 5-phosphate + D-Ribose 5-phosphate => Sedoheptulose 7-phosphate + D-Glyceraldehyde 3-phosphate; cofactor Thiamine diphosphate; concentration(D-Xylulose 5-phosphate) 8.4e-06 to 0.00084 M, Km(D-Xylulose 5-phosphate) 8.4e-05 ± 8e-06 M, concentration(D-Ribose 5-phosphate) 1.06e-05 to 0.00106 M, concentration(Thiamin diphosphate) 0.0001 M, Km(D-Ribose 5-phosphate) 0.000106 ± 1.2e-05 M
  - D-Ribose 5-phosphate + D-Xylulose 5-phosphate => D-Glyceraldehyde 3-phosphate + Sedoheptulose 7-phosphate; cofactor Thiamine diphosphate; Km(D-Xylulose 5-phosphate) 0.000414 ± 5.7e-05 M, concentration(Thiamin diphosphate) 0.0001 M, concentration(D-Xylulose 5-phosphate) 4.14e-05 to 0.00414 M, Km(D-Ribose 5-phosphate) 0.00125 ± 0.00017 M, concentration(D-Ribose 5-phosphate) 0.000125 to 0.0125 M
  - D-Ribose 5-phosphate + D-Xylulose 5-phosphate => D-Glyceraldehyde 3-phosphate + Sedoheptulose 7-phosphate; cofactor Thiamine diphosphate; Km(D-Xylulose 5-phosphate) 0.000329 ± 2.7e-05 M, concentration(D-Ribose 5-phosphate) 0.00011 to 0.011 M, concentration(Thiamin diphosphate) 0.0001 M, concentration(D-Xylulose 5-phosphate) 3.29e-05 to 0.00329 M, Km(D-Ribose 5-phosphate) 0.0011 ± 0.000145 M
  - D-Xylulose 5-phosphate + D-Ribose 5-phosphate => D-Glyceraldehyde 3-phosphate + Sedoheptulose 7-phosphate; cofactor Thiamine diphosphate; concentration(Thiamin diphosphate) 0.0001 M, Km(D-Xylulose 5-phosphate) 0.000101 ± 1.5e-05 M, concentration(D-Ribose 5-phosphate) 2.34e-05 to 0.00234 M, Km(D-Ribose 5-phosphate) 0.000234 ± 2.2e-05 M, concentration(D-Xylulose 5-phosphate) 1.01e-05 to 0.00101 M
  - D-Ribose 5-phosphate + D-Xylulose 5-phosphate => D-Glyceraldehyde 3-phosphate + Sedoheptulose 7-phosphate; cofactor Thiamine diphosphate; recombinant; pH 7.6, 25 °C; concentration(D-Ribose 5-phosphate) 0.0036 M, concentration(unknown compound) 1e-07 to 2.5e-06 M, concentration(D-Xylulose 5-phosphate) 0.0004 M, Km(Thiamine diphosphate) 2.6e-07 ± 4e-08 M, concentration(Thiamine diphosphate) 5e-08 to 0.0001 M
  - D-Ribose 5-phosphate + D-Xylulose 5-phosphate => Sedoheptulose 7-phosphate + D-Glyceraldehyde 3-phosphate; cofactor Thiamine diphosphate; recombinant; pH 7.6, 25 °C; concentration(Thiamine diphosphate) 2.5e-08 to 2e-06 M, concentration(unknown compound) 5e-09 to 7e-09 M, concentration(D-Xylulose 5-phosphate) 0.0004 M, concentration(D-Ribose 5-phosphate) 0.0036 M, Km(Thiamine diphosphate) 1.1e-07 ± 2e-08 M
  - D-Ribose 5-phosphate + D-Xylulose 5-phosphate => Sedoheptulose 7-phosphate + D-Glyceraldehyde 3-phosphate; cofactor Thiamine diphosphate; Km(Thiamin diphosphate) 5.6e-06 ± 1.2e-06 M, concentration(D-Xylulose 5-phosphate) 0.0004 M, concentration(Enzyme) 1e-07 to 2.5e-06 M, concentration(Thiamin diphosphate) 5e-08 to 0.0001 M, concentration(D-Ribose 5-phosphate) 0.0036 M
  - D-Ribose 5-phosphate + D-Xylulose 5-phosphate => Sedoheptulose 7-phosphate + D-Glyceraldehyde 3-phosphate; cofactor Thiamine diphosphate; Km(Thiamin diphosphate) 2.1e-07 ± 2e-08 M, concentration(D-Xylulose 5-phosphate) 0.0004 M, concentration(Enzyme) 5e-09 to 7e-09 M, concentration(Thiamin diphosphate) 2.5e-08 to 2e-06 M, concentration(D-Ribose 5-phosphate) 0.0036 M
  - D-Xylulose 5-phosphate + D-Ribose 5-phosphate => D-Glyceraldehyde 3-phosphate + Sedoheptulose 7-phosphate; cofactor Thiamine diphosphate; concentration(D-Ribose 5-phosphate) 0.0036 M, concentration(Thiamin diphosphate) 5e-08 to 0.0001 M, concentration(D-Xylulose 5-phosphate) 0.0004 M, concentration(Enzyme) 1e-07 to 2.5e-06 M, Km(Thiamin diphosphate) 1.7e-06 ± 3e-07 M
  - D-Xylulose 5-phosphate + D-Ribose 5-phosphate => D-Glyceraldehyde 3-phosphate + Sedoheptulose 7-phosphate; cofactor Thiamine diphosphate; concentration(Enzyme) 5e-09 to 7e-09 M, concentration(D-Ribose 5-phosphate) 0.0036 M, concentration(D-Xylulose 5-phosphate) 0.0004 M, concentration(Thiamin diphosphate) 2.5e-08 to 2e-06 M, Km(Thiamin diphosphate) 6e-08 ± 1e-08 M
  - D-Xylulose 5-phosphate + D-Ribose 5-phosphate => D-Glyceraldehyde 3-phosphate + Sedoheptulose 7-phosphate; cofactor Thiamine diphosphate; concentration(D-Ribose 5-phosphate) 0.0036 M, concentration(Thiamin diphosphate) 5e-08 to 0.0001 M, Km(Thiamin diphosphate) 2.2e-05 ± 3e-06 M, concentration(D-Xylulose 5-phosphate) 0.002 M, concentration(Enzyme) 1e-07 to 2.5e-06 M
  - D-Ribose 5-phosphate + D-Xylulose 5-phosphate => D-Glyceraldehyde 3-phosphate + Sedoheptulose 7-phosphate; cofactor Thiamine diphosphate; concentration(D-Ribose 5-phosphate) 0.0036 M, concentration(Thiamin diphosphate) 2.5e-08 to 2e-06 M, Km(Thiamin diphosphate) 1.7e-05 ± 2e-06 M, concentration(Enzyme) 5e-09 to 7e-09 M, concentration(D-Xylulose 5-phosphate) 0.002 M
  - D-Ribose 5-phosphate + D-Xylulose 5-phosphate => Sedoheptulose 7-phosphate + D-Glyceraldehyde 3-phosphate; cofactor Thiamine diphosphate; concentration(Enzyme) 1e-07 to 2.5e-06 M, concentration(Thiamin diphosphate) 5e-08 to 0.0001 M, concentration(D-Xylulose 5-phosphate) 0.002 M, Km(Thiamin diphosphate) 6.5e-06 ± 6e-07 M, concentration(D-Ribose 5-phosphate) 0.0036 M
  - D-Xylulose 5-phosphate + D-Ribose 5-phosphate => Sedoheptulose 7-phosphate + D-Glyceraldehyde 3-phosphate; cofactor Thiamine diphosphate; concentration(Thiamin diphosphate) 2.5e-08 to 2e-06 M, concentration(D-Xylulose 5-phosphate) 0.002 M, Km(Thiamin diphosphate) 5.3e-06 ± 8e-07 M, concentration(Enzyme) 5e-09 to 7e-09 M, concentration(D-Ribose 5-phosphate) 0.0036 M
Saccharomyces cerevisiae: transketolase (EC 2.2.1.1), TKL1 (P23254), TKL2 (P33315). Source: Examination of substrate binding in thiamin diphosphate-dependent transketolase by protein crystallography and site-directed mutagenesis (PMID 8999873).
  - D-Xylulose 5-phosphate + D-Ribose 5-phosphate => Sedoheptulose 7-phosphate + D-Glyceraldehyde 3-phosphate; cofactor Thiamine diphosphate; Km(D-Ribose 5-phosphate) 0.00597 ± 0.000628 M, Km(Thiamine diphosphate) 5e-07 ± 1e-07 M, Km(D-Xylulose 5-phosphate) 0.000829 ± 9.7e-05 M
  - D-Ribose 5-phosphate + D-Xylulose 5-phosphate => D-Glyceraldehyde 3-phosphate + Sedoheptulose 7-phosphate; cofactor Thiamine diphosphate; Km(Thiamine diphosphate) 1.9e-06 ± 5e-07 M, Km(D-Ribose 5-phosphate) 0.00565 ± 0.00072 M, Km(D-Xylulose 5-phosphate) 0.000163 ± 2.9e-05 M
Saccharomyces cerevisiae: transketolase (EC 2.2.1.1), TKL2 (P33315), TKL1 (P23254). Source: Examination of substrate binding in thiamin diphosphate-dependent transketolase by protein crystallography and site-directed mutagenesis (PMID 8999873).
  - D-Xylulose 5-phosphate + D-Ribose 5-phosphate => D-Glyceraldehyde 3-phosphate + Sedoheptulose 7-phosphate; cofactor Thiamine diphosphate; Km(Thiamine diphosphate) 1.2e-06 ± 1e-07 M, Km(D-Ribose 5-phosphate) 0.00175 ± 0.000157 M, Km(D-Xylulose 5-phosphate) 0.000595 ± 3.9e-05 M
  - D-Ribose 5-phosphate + D-Xylulose 5-phosphate => D-Glyceraldehyde 3-phosphate + Sedoheptulose 7-phosphate; cofactor Thiamine diphosphate; Km(Thiamine diphosphate) 2.4e-06 ± 4e-07 M, Km(D-Xylulose 5-phosphate) 0.000318 ± 3.6e-05 M, Km(D-Ribose 5-phosphate) 0.007 ± 0.00095 M
Zea mays:
  - D-Ribose 5-phosphate + D-Xylulose 5-phosphate => D-Glyceraldehyde 3-phosphate + Sedoheptulose 7-phosphate; recombinant; pH 7.5, 25 °C; concentration(Mg2+) 0.004 M, Km(D-Xylulose 5-phosphate) 0.000403 M, specific enz. activity 0.0004217 mol s^-1 g^-1, concentration(D-Ribose 5-phosphate) 0 to 0.004 M, concentration(Thiamine diphosphate) 0.0001 M, concentration(D-Xylulose 5-phosphate) 0 to 0.004 M, Km(D-Ribose 5-phosphate) 0.000581 M